Ligand: PACAP-38
Type: peptide

Targets:
1. PAC1 receptor [ADCYAP1R1] (agonist; pKi 6.9; human; PMID 10583729)
2. PAC1 receptor [ADCYAP1R1] (agonist; pEC50 7.5; human; PMID 10583729)
3. PAC1 receptor [Adcyap1r1] (agonist; pEC50 9.5; rat; PMID 8995389)
4. PAC1 receptor [ADCYAP1R1] (agonist; pKi 9.0; human; PMID 10583729)
5. PAC1 receptor [ADCYAP1R1] (agonist; pEC50 10.3; human; PMID 16930633)
6. PAC1 receptor [ADCYAP1R1] (agonist; pEC50 8.3; human; PMID 16930633)
7. PAC1 receptor [Adcyap1r1] (agonist; pKi 8.4; rat; PMID 7774670)
8. PAC1 receptor [Adcyap1r1] (agonist; pKi 8.8; rat; PMID 7774670)
9. PAC1 receptor [ADCYAP1R1] (agonist; pKi 8.8; human; PMID 10583729)
10. PAC1 receptor [ADCYAP1R1] (agonist; pEC50 9.2; human; PMID 10583729)
11. PAC1 receptor [Adcyap1r1] (agonist; pEC50 10.0; rat; PMID 7774670)
12. VPAC1 receptor [VIPR1] (agonist; pEC50 7.4; human; PMID 16930633)
13. VPAC1 receptor [VIPR1] (agonist; pKi 8.2; human; PMID 8791009)
14. VPAC1 receptor [VIPR1] (agonist; pEC50 9.7; human; PMID 16930633)
15. VPAC2 receptor [VIPR2] (agonist; pEC50 7.7; human; PMID 16930633)
16. VPAC2 receptor [VIPR2] (agonist; pEC50 9.3; human; PMID 16930633)